Serotonin 1A Receptor Agonism
Key event 1431, AOP-Wiki

Level of organisation: Molecular
Downstream events: Release of G Proteins

Part of:
- Serotonin 1A Receptor Agonism leading to Anti-depressant Activity via K Channel Opening (AOP 235, as molecular initiating event)
- Serotonin 1A Receptor Agonism leading to Anti-depressant Activity via Ca Channel Inhibition (AOP 236, as molecular initiating event)